MNXR174106: beta-D-mannosylphosphodecaprenol:(1->6)-alpha-D-mannosyloligosaccharide 6-alpha-D-mannosyltransferase

Reaction: trans,octacis-decaprenylphospho-beta-D-mannose (MNXM1369515) = decaprenol phosphate (MNXM733078)
Not balanced or not checked.
Compounds:
- trans,octacis-decaprenylphospho-beta-D-mannose (MNXM1369515; metacycM:BETA-D-MANNOSYLPHOSPHODECAPRENOL), C56H92O9P, charge -1, SMILES CC(C)=CCC/C(C)=C/CC/C(C)=C\CC/C(C)=C\CC/C(C)=C\CC/C(C)=C\CC/C(C)=C\CC/C(C)=C\CC/C(C)=C\CC/C(C)=C\COP(=O)([O-])O[C@@H]1O[C@H](CO)[C@@H](O)[C@H](O)[C@@H]1O
- decaprenol phosphate (MNXM733078; chebi:16477), C50H83O4P, charge 0, SMILES CC(C)=CCC/C(C)=C/CC/C(C)=C/CC/C(C)=C/CC/C(C)=C/CC/C(C)=C/CC/C(C)=C/CC/C(C)=C/CC/C(C)=C/CC/C(C)=C/COP(=O)(O)O
EC numbers: 2.4.1.199 (beta-mannosylphosphodecaprenol--mannooligosaccharide 6-mannosyltransferase)

The same reaction in each source database:
- ModelSEED rxn17557 (beta-D-mannosylphosphodecaprenol:(1->6)-alpha-D-mannosyloligosaccharide 6-alpha-D-mannosyltransferase; 2.4.1.199-RXN.c; beta-D-mannosylphosphodecaprenol:1,6-alpha-D-mannosyloligosaccharide 1,6-alpha-D-mannosyltransferase; beta-mannosylphosphodecaprenol-mannooligosaccharide 6-mannosyltransferase; mannosylphospholipid-methylmannoside alpha-1,6-mannosyltransferase): beta-D-Mannosylphosphodecaprenol = all-trans decaprenyl phosphate
